Ankrah2021 - Genome scale metabolic model of Drosophila gut microbe Acetobacter fabarum (BioModels MODEL2002040002): Aspartate biosynthesis
Organism: Acetobacter fabarum
2 reactions and 7 genes.

reaction | equation | compartment | EC | gene rule | PMID
ASPTA: Aspartate transaminase | L-Glutamate + Oxaloacetate <=> 2-Oxoglutarate + L-Aspartate | cytoplasm | 2.6.1.1 | HK20_06820 or HK20_12625 or HK20_05065 or HK20_09645 or HK20_12630 or HK20_07455 | -
ASNN: L-asparaginase | L-Asparagine + H2O => L-Aspartate + Ammonium | cytoplasm | 3.5.1.1 | HK20_06435 | -

Genes: HK20_06820, HK20_12625, HK20_05065, HK20_09645, HK20_12630, HK20_07455, HK20_06435